Reaction: UDPgalactose + Procollagen 5-hydroxy-L-lysine <-> UDP + Procollagen 5-(D-galactosyloxy)-L-lysine (SABIO-RK)

Homo sapiens: procollagen galactosyltransferase (EC 2.4.1.50), COLGALT1 (Q8NBJ5). Source: Core glycosylation of collagen is initiated by two beta(1-O)galactosyltransferases (PMID 19075007).
  - UDPgalactose + 5-Hydroxy-L-lysine => Procollagen 5-(D-galactosyloxy)-L-lysine + UDP; tissue fibroblast; rate law Michaelis-Menten; recombinant; pH 7.4, 37 °C; Km(UDPgalactose) 1.877e-05 M